Pathway figure: The Mitochondrial-derived peptide MOTS-c promotes metabolic homeostasis and reduces obesity and insulin resistance
Paper: The Mitochondrial-derived peptide MOTS-c promotes metabolic homeostasis and reduces obesity and insulin resistance. Changhan Lee, et al. Cell Metab. ;21(3):443-454. PMC4350682, F7
Text mining of the figure suggests these Homo sapiens genes: PRKAG1, PRKAA2, PRKAA1, PRKAB2, PRKAG3, PRKAB1, PRKAG2

Caption: Proposed model of MOTS-c as a mitochondrial signaling peptide encoded in the mtDNA that regulates metabolic homeostasis. MOTS-c targets the skeletal muscle and acts on the folate cycle (one carbon pool) and inhibits the directly tethered de novo purine biosynthesis pathway. This leads to the accumulation of the de novo purine synthesis intermediate AICAR that is also a potent activator of the metabolic regulator AMPK, thus partially mediating the metabolic effects of MOTS-c.
